Target: LYL1
Organism: Homo sapiens
Identifier: P12980
Protein name: Protein lyl-1

Regulation collected from pathway and interaction resources:
- MAPK3 (Mitogen-activated protein kinase 3) acts on LYL1 [PhosphoSite, iPTMnet; PMID 20844761]
- Signalling regulators without a cited paper, each acts on LYL1: MAPK1 [PhosphoSite, iPTMnet]
- CREB1 (Cyclic AMP-responsive element-binding protein 1) induces transcription of LYL1 [TRRUST, DoRothEA confidence D; PMID 23000483]
- GATA2 (Endothelial transcription factor GATA-2) induces transcription of LYL1 [ARACNe-GTEx, DoRothEA-A, ENCODE-proximal, ORegAnno, PAZAR, DoRothEA confidence A; PMID 22951020]
- HOXA1 (Homeobox protein Hox-A1) induces transcription of LYL1 [TRRUST, DoRothEA confidence D; PMID 19608273]
- HOXA10 (Homeobox protein Hox-A10) induces transcription of LYL1 [TRRUST, DoRothEA confidence D; PMID 19608273]
- LMO2 (Rhombotin-2) induces transcription of LYL1 [TRRUST; PMID 19608273]
- NKX2-5 (Homeobox protein Nkx-2.5) induces transcription of LYL1 [HOCOMOCO, SIGNOR, TRRUST, DoRothEA confidence C; PMID 19608273]
- Phosphorylation at Ser36 by MAPK3 [PhosphoSite]; MAPK1 [PhosphoSite]
- Binding partners, no direction known: NFKB1 [HPRD, Lit-BM-17; PMID 10023675]

Intercellular roles and location: intracellular